Relations of Homo sapiens CUL7 in Comparative Toxicogenomics Database, through Pathway Commons

CUL7 is affected by Selenium [PMID 19244175]; acrylamide [PMID 32763439]; benzo[a]pyrene [PMID 27901495]; bisphenol A [PMID 25181051, 29275510]; butanal [PMID 26079696]; cisplatin [PMID 27392435]; copper(II) sulfate [PMID 19549813]; coumarin [PMID 35688186]; doxorubicin [PMID 29803840]; ivermectin [PMID 32959892]; ochratoxin A [PMID 19287073]; potassium dichromate [PMID 23718831]; sodium dodecyl sulfate [PMID 31734321]; sunitinib [PMID 31533062]; valproic acid [PMID 21427059, 25979313, 29154799].